Pathway figure: Ghrelin attenuates neuroinflammation and demyelination in EAE involving the NLRP3 inflammasome signaling pathway and pyroptosis
Paper: Ghrelin Attenuates Neuroinflammation and Demyelination in Experimental Autoimmune Encephalomyelitis Involving NLRP3 Inflammasome Signaling Pathway and Pyroptosis. Fei Liu, et al. Front Pharmacol. 2019;10:1320. PMC6851267, F8
Automatic matches of the figure's words to Homo sapiens gene names (unchecked): GSDMD, IL1B, NLRP3
